Gibberellin biosynthesis in Zea mays (Maize)

Class: Plant hormone biosynthesis

Member: Ent-copalyl diphosphate synthase AN1, chloroplastic, gene AN1, UniProt Q41771, EC 5.5.1.13
  (2E,6E,10E)-geranylgeranyl diphosphate = ent-copalyl diphosphate [RHEA:14841] PMID:16307364
  Cofactors: Mg(2+)
  Location: Plastid, chloroplast
  Function: Involved in giberellin biosynthesis (Probable) (PubMed:16307364). Catalyzes the conversion of geranylgeranyl diphosphate to the gibberellin precursor ent-copalyl diphosphate (Probable) (PubMed:16307364).
  Evidence for the pathway: curator inference
Member: Ent-copalyl diphosphate synthase 2, chloroplastic, gene CPPS2, UniProt A0A1D6K6U5, EC 5.5.1.13
  (2E,6E,10E)-geranylgeranyl diphosphate => ent-copalyl diphosphate [RHEA:14841] PMID:16307364, PMID:29475898
  Cofactors: Mg(2+)
  Location: Plastid, chloroplast
  Function: Involved in gibberellin biosynthesis (PubMed:16307364). Catalyzes the conversion of geranylgeranyl diphosphate to the gibberellin precursor ent-copalyl diphosphate (ent-CPP) (PubMed:16307364). Involved in the production of antifungal dolabralexin phytoalexins in response to biotic and abiotic stresses (PubMed:29475898). In response to fungal infection and in association with KSL4, is involved in the production dolabradiene, a type of antifungal phytoalexin (PubMed:29475898).
  Evidence for the pathway: curator inference
Member: Cytochrome P450 88A1, gene CYP88A1, UniProt Q43246, EC 1.14.-.-
  Cofactors: heme
  Location: Membrane; Single-pass membrane protein
Member: Acyclic sesquiterpene synthase, gene TPS1, UniProt Q84ZW8, EC 4.2.3.49, 4.2.3.26, 4.2.3.47, 4.2.3.19, 3.1.7.6, 3.1.7.11
  (2E,6E)-farnesyl diphosphate => (E)-beta-farnesene + diphosphate [RHEA:27425] PMID:12481088
  (2E,6E)-farnesyl diphosphate + H2O => (3R,6E)-nerolidol + diphosphate [RHEA:27534] PMID:12481088, PMID:26620527
  (2E,6E)-farnesyl diphosphate + H2O => (2E,6E)-farnesol + diphosphate [RHEA:27526] PMID:12481088
  (2E)-geranyl diphosphate + H2O => (2E)-geraniol + diphosphate [RHEA:32679] PMID:12481088
  (2E)-geranyl diphosphate + H2O => (R)-linalool + diphosphate [RHEA:15809] PMID:12481088
  ent-copalyl diphosphate => ent-kaur-16-ene + diphosphate [RHEA:22220] PMID:26620527
  Cofactors: Mg(2+), Mn(2+)
  Location: Cytoplasm. Plastid, chloroplast
  Function: Involved in the formation of (E)-beta-farnesene and (3E)-4,8-dimethyl-1,3,7-nonatriene, key signal molecules in induced plant defense mediated by the attraction of enemies of herbivores (PubMed:12481088). In the presence of geranyl diphosphate, catalyzes the formation of the acyclic monoterpens (3R)-linalool and geraniol (PubMed:12481088). However, the in vitro rate of sesquiterpene formation is about four times higher than the rate of monoterpene formation (PubMed:12481088). Mediates the conversion of ent-copalyl diphosphate into ent-kaurene, thus having probably a role in gibberellin biosynthesis (PubMed:26620527).
  Evidence for the pathway: curator inference
